Pathway figure: Integrins that are responsible for the lung metastasis of melanoma and the inhibitors
Paper: Integrins as therapeutic targets in the organ-specific metastasis of human malignant melanoma. Ruixia Huang, et al. J Exp Clin Cancer Res. 2018;37:92. PMC5924434, F2

Caption: Integrins that are responsible for the lung metastasis of melanoma and the inhibitors. VE-cadherin activates α2β1 integrin and the downstream signaling pathway by binding to the β1 subunit with the RGD motifs, and the activation of the α2β1 integrin pathway promotes tumor cell invasion and transendothelial migration, thus inducing lung and liver metastases. Blocking the interactions between integrin α2β1 and cadherin RGD motifs with highly selective monoclonal antibodies (mAb) significantly reduced the incidence of lung metastasis and improved the survival rate of the experimental mice. Integrins αvβ3, as a proangiogenic factor, plays an important role in directing circulating melanoma cells to the lungs and eventually leading to pulmonary metastasis by enhancing the tumor cell adherence to the pulmonary vasculature. Integrins αvβ3 inhibitors abergrin and MK-0429 selectively bind to β3 subunit and reduce the incidence of pulmonary metastasis in melanoma mouse model
